Automatic matches of the figure's words to Homo sapiens gene names (unchecked): PTEN, MLST8, PDK1, MTOR, DEPTOR, RICTOR, SESN3, ULK1, ATG13, TSC1, RHO, TSC2, BAD, RHEB, CCND1, EIF4E

Caption: Schematic illustration of the PI3K/Akt/mTOR signaling pathway and the processes they regulate to control growth
Paper: The PI3K-Akt-mTOR and Associated Signaling Pathways as Molecular Drivers of Immune-Mediated Inflammatory Skin Diseases: Update on Therapeutic Strategy Using Natural and Synthetic Compounds. Tithi Roy, et al. Cells. 2023 Jun;12(12). PMC10297376, F2
Pathway figure: PI3K-Akt-mTOR and Associated Signaling Pathways as Molecular Drivers of Immune-Mediated Inflammatory Skin Diseases: Update on Therapeutic Strategy Using Natural and Synthetic Compounds
